Organism: Lacticaseibacillus casei (Lactobacillus casei)

Sub-pathway: 5,6,7,8-tetrahydrofolate from 7,8-dihydrofolate
Step 1 of 1: Dihydrofolate reductase, gene folA, UniProt P00381, EC 1.5.1.3
  (6S)-5,6,7,8-tetrahydrofolate + NADP(+) = 7,8-dihydrofolate + NADPH + H(+) [RHEA:15009]

Pathway: tetrahydrofolate biosynthesis (cofactor biosynthesis) in Lacticaseibacillus casei (Lactobacillus casei).
